Pathway figure: Emerin Represses STAT3 Signaling through Nuclear Membrane-Based Spatial Control
Paper: Emerin Represses STAT3 Signaling through Nuclear Membrane-Based Spatial Control. Byongsun Lee, et al. Int J Mol Sci. 2021 Jul;22(13):6669. PMC8269395, F5
Candidate Homo sapiens genes, from OCR of the figure and alias matching: IL6, STAT3, PAX7, MYOG
Candidate Mus musculus genes, from OCR of the figure and alias matching: Il6, Stat3, baf, ac, Pax7

Caption: A schematic model describing the role of emerin in the STAT3 signaling pathway. (A,B) Emerin regulates STAT3 transcriptional activity on non-muscle cells or skeletal muscle cells.
